2-(1,2-Epoxy-1,2-dihydrophenyl)acetyl-CoA
KEGG compound C20062

[Properties]
- Formula: C29H42N7O18P3S
- Exact mass: 901.1520
- Mol weight: 901.67

[Reactions]
- 2-(1,2-Epoxy-1,2-dihydrophenyl)acetyl-CoA <=> 2-Oxepin-2(3H)-ylideneacetyl-CoA (R09837, EC 5.3.3.18)
- Phenylacetyl-CoA + Oxygen + NADPH + H+ <=> 2-(1,2-Epoxy-1,2-dihydrophenyl)acetyl-CoA + H2O + NADP+ (R09838, EC 1.14.13.149)

[Pathways]
- Phenylalanine metabolism (map00360)
- Metabolic pathways (map01100)
- Microbial metabolism in diverse environments (map01120)

[Modules]
- Phenylacetate degradation, phenylaxetate => acetyl-CoA/succinyl-CoA (M00878)

[Cross-references]
- PubChem: 135626528
